Pathway figure: Schematic depiction of our proposed model of the role of ROS in the regulation of FGF2-induced AKT phosphorylation in hPSCs
Paper: Both Hypoxia-Inducible Factor 1 and MAPK Signaling Pathway Attenuate PI3K/AKT via Suppression of Reactive Oxygen Species in Human Pluripotent Stem Cells. Petr Fojtík, et al. Front Cell Dev Biol. 2020;8:607444. PMC7859355, F8
Candidate Homo sapiens genes, from OCR of the figure and alias matching: FGF2, PTEN, FGFR1

Caption: Schematic depiction of our proposed model of the role of ROS in the regulation of FGF2-induced AKT phosphorylation in hPSCs. Based on our artificial manipulations of the MEK1/2–ERK1/2 pathway and ROS levels, we propose that MEK1/2–ERK1/2 pathway and mild hypoxia (5% O2) downregulate AKT phosphorylation using ROS as second messengers. We further show that ROS contribute to AKT phosphorylation by FGFR1 transactivation and inhibition of PTEN activity in hPSCs. ROS, reactive oxygen species; FGF2, fibroblast growth factor 2; AKT, protein kinase B; hPSCs, human pluripotent stem cells; MAPK, mitogen-activated protein kinase; FGFR1, fibroblast growth factor receptor 1; PTEN, phosphatase and tensin homolog deleted on chromosome 10; MEK1/2, mitogen-activated protein kinase kinase 1 and 2; ERK1/2, extracellular signal-regulated kinase 1 and 2; HIF-1, hypoxia-inducible factor 1; PI3K, phosphatydylinositol-4,5-bisphosphate 3-kinase.
